Loss of Nlp from mitotic centrosomes
Signed pathway graph from Reactome. Organism: Homo sapiens.
Genes (2): NINL, PLK1

ATP activates or gives rise to (+) centrosome containing phosphorylated Nlp; ADP
centrosome activates or gives rise to (+) centrosome containing phosphorylated Nlp; ADP
NLP is released or formed from centrosome containing phosphorylated Nlp
Nlp-depleted centrosome is a complex of centrosome containing phosphorylated Nlp
PLK1 activates or gives rise to (+) ADP